Ubiquinone biosynthesis in Rhodopseudomonas palustris (strain HaA2)

Class: Cofactor biosynthesis

Member: Ubiquinone/menaquinone biosynthesis C-methyltransferase UbiE, gene ubiE (RPB_0620), UniProt Q2J2H9, EC 2.1.1.163, 2.1.1.201
  a 2-demethylmenaquinol + S-adenosyl-L-methionine = a menaquinol + S-adenosyl-L-homocysteine + H(+) [RHEA:42640]
  a 2-methoxy-6-(all-trans-polyprenyl)benzene-1,4-diol + S-adenosyl-L-methionine = a 5-methoxy-2-methyl-3-(all-trans-polyprenyl)benzene-1,4-diol + S-adenosyl-L-homocysteine + H(+) [RHEA:28286]
  Function: Methyltransferase required for the conversion of demethylmenaquinol (DMKH2) to menaquinol (MKH2) and the conversion of 2-polyprenyl-6-methoxy-1,4-benzoquinol (DDMQH2) to 2-polyprenyl-3-methyl-6-methoxy-1,4-benzoquinol (DMQH2).
  Evidence for the pathway: by sequence model
Member: Ubiquinone biosynthesis O-methyltransferase, gene ubiG (RPB_0079), UniProt Q2J419, EC 2.1.1.222, 2.1.1.64
  a 3-demethylubiquinol + S-adenosyl-L-methionine = a ubiquinol + S-adenosyl-L-homocysteine + H(+) [RHEA:44380]
  a 3-(all-trans-polyprenyl)benzene-1,2-diol + S-adenosyl-L-methionine = a 2-methoxy-6-(all-trans-polyprenyl)phenol + S-adenosyl-L-homocysteine + H(+) [RHEA:31411]
  Evidence for the pathway: by sequence model
